NFU1: innate immunity interactions
Curated in InnateDB. Organism: Homo sapiens.

- TRIM23 interacts with NFU1 (physical association). two hybrid, PMID 25416956